Organism: Yersinia pestis bv. Antiqua (strain Nepal516)

Sub-pathway: glycerone phosphate from sn-glycerol 3-phosphate (anaerobic route)
Step 1 of 1: Anaerobic glycerol-3-phosphate dehydrogenase subunit B, gene glpB (YPN_0139), UniProt Q1CNF8, EC 1.1.5.3
  a quinone + sn-glycerol 3-phosphate = dihydroxyacetone phosphate + a quinol [RHEA:18977]
  Cofactors: FMN
  Evidence for the pathway: by sequence model

Pathway: glycerol degradation via glycerol kinase pathway (polyol metabolism) in Yersinia pestis bv. Antiqua (strain Nepal516).
